Koduru2022 - Leuconostoc mesenteroides subsp. mesenteroides ATCC 8293 (BioModels MODEL2311240001): Wall teichoic acid biosynthesis
Organism: Leuconostoc mesenteroides subsp. mesenteroides ATCC 8293
2 reactions and 5 genes.

1. D-Alanine ribitol teichoic acid ligase (DARTAL)
   teichoic acid containing ribitol-P + 25 D-Alanine + 25 Adenosine triphosphate -> ribitol teichoic acid (n=25) with D-Ala substitutions + 25 Adenosine diphosphate + 25 Phosphate  (cytoplasm)
   Genes: dltA and dltB and dltC and dltD

2. Glucose ribitol teichoic acid ligase (GRTAL)
   teichoic acid containing ribitol-P + 25 UDPglucose -> ribitol teichoic acid (n=25) with glucose substitutions + 25 Proton + 25 Uridine diphosphate  (cytoplasm)
   Genes: LEUM_RS06805